Relations between molecules in a Homo sapiens pathway from PathBank.
These relations were computed from reaction records, so a cited paper may support only one of the underlying steps.

Each of ABCC1, ABCC2, ABCG2 catalyses a step that precedes the step catalysed by SLCO1B3.
Each of ABCC1, ABCC2, ABCG2, SLCO1B3 controls transport of the chemical docetaxel anhydrous.

Genes (4): ABCC1, ABCC2, ABCG2, SLCO1B3
Small molecules (1): docetaxel anhydrous

Pathway: Docetaxel Action Pathway